MetaCyc pathway: mycolate biosynthesis (part 1 of 2)

238 reactions in ModelSEED biochemistry, ordered through shared intermediates.

1. rxn05015 | alpha,alpha'-trehalose-6-mycolate:alpha,alpha'-trehalose-6-mycolate 6'-mycolyltransferase | 2 alpha,alpha'-Trehalose 6-mycolate <=> TRHL + alpha,alpha'-Trehalose 6,6'-bismycolate | EC 2.3.1.122, EC-2.3.1.122; dG'0 -0.7 +/- 0.7 kcal/mol (eQuilibrator)
2. rxn26542 | trehalose-cis-methoxy-mono-mycolate O-mycolyltransferase | 2 trehalose-cis-methoxy-mono-mycolate <=> TRHL + trehalose-cis-methoxy-di-mycolate | EC 2.3.1.-; dG'0 -0.7 +/- 0.7 kcal/mol (eQuilibrator)
3. rxn26544 | trehalose-trans-methoxy-mono-mycolate O-mycolyltransferase | 2 trehalose-trans-methoxy-mono-mycolate <=> TRHL + trehalose-trans-methoxy-di-mycolate | EC 2.3.1.-; dG'0 -0.7 +/- 0.7 kcal/mol (eQuilibrator)
4. rxn26546 | trehalose-cis-keto-mono-mycolate O-mycolyltransferase | 2 trehalose-cis-keto-mono-mycolate <=> TRHL + trehalose-cis-keto-di-mycolate | EC 2.3.1.-; dG'0 -0.7 +/- 0.7 kcal/mol (eQuilibrator)
5. rxn26548 | trehalose-trans-keto-mono-mycolate O-mycolyltransferase | 2 trehalose-trans-keto-mono-mycolate <=> TRHL + trehalose-trans-keto-di-mycolate | EC 2.3.1.-; dG'0 -0.7 +/- 0.7 kcal/mol (eQuilibrator)
6. rxn26639 | 3-oxo-arachidoyl-[acp] synthase | Malonyl-CoA + Stearoyl-[acyl-carrier protein] <=> CoA + CO2 + 3-oxo-arachidoyl-ACPs | EC 2.3.1.-
7. rxn26630 | 3-oxo-arachidoyl-[acp] reductase | NADPH + H+ + 3-oxo-arachidoyl-ACPs <=> NADP + R-3-hydroxyarachidoyl-ACPs | EC 2.3.1.-
8. rxn26623 | 3-hydroxyarchidoyl-[acp] dehydrase | R-3-hydroxyarachidoyl-ACPs <=> H2O + a trans-eicos-2-enoyl-[acp] | EC 2.3.1.-
9. rxn26644 | trans-eicos-2-enoyl-[acyl-carrier protein] reductase (NADPH, B-specific) | NADH + H+ + a trans-eicos-2-enoyl-[acp] <=> NAD + Arachidoyl-ACPs | EC 2.3.1.-
10. rxn26658 | 3-oxo-behenoyl-[acp] synthase | H+ + Malonyl-CoA + Arachidoyl-ACPs <=> CoA + CO2 + 3-oxo-behenoyl-ACPs | EC 2.3.1.-
11. rxn26570 | 3-oxobehenoyl-[acyl-carrier protein] reductase | NADPH + H+ + 3-oxo-behenoyl-ACPs <=> NADP + R-3-hydroxybehenoyl-ACPs | EC 1.1.1.100
12. rxn26634 | 3-hydroxybehenoyl-[acyl-carrier protein] dehydratase | R-3-hydroxybehenoyl-ACPs <=> H2O + a trans-docos-2-enoyl-[acp]
13. rxn26618 | trans-docos-2-enoyl-[acyl-carrier protein] reductase | a trans-docos-2-enoyl-[acp] <=> a cis-docos-3-enoyl-[acp]
14. rxn26599 | cis-delta5-3-oxo-C24:1-[acyl-carrier protein] synthase | Malonyl-acyl-carrierprotein- + a cis-docos-3-enoyl-[acp] <=> CO2 + Holo-ACP-Synthases + a cis-delta5-3-oxo-C24:1-[acp] | EC 2.3.1.41
15. rxn26696 | cis-delta5-3-oxo-C24:1-[acyl-carrier protein] reductase | NADPH + H+ + a cis-delta5-3-oxo-C24:1-[acp] <=> NADP + a cis-delta5-3-hydroxyC24:1-[acp] | EC 1.1.1.100
16. rxn26603 | cis-delta5-3-hydroxyC24:1-[acyl-carrier protein] dehydratase | a cis-delta5-3-hydroxyC24:1-[acp] <=> H2O + a trans-delta2-cis-delta5-C24:2-[acp]
17. rxn26577 | trans-delta2-cis-delta5-C24:2-[acyl-carrier protein] reductase (NADH, B-specific) | NADH + H+ + a trans-delta2-cis-delta5-C24:2-[acp] <=> NAD + a cis-delta5-C24:1-[acp] | EC 1.3.1.10
18. rxn26619 | cis-delta7-3-oxo-C26:1-[acyl-carrier protein] synthase | Malonyl-acyl-carrierprotein- + a cis-delta5-C24:1-[acp] <=> CO2 + Holo-ACP-Synthases + a cis-delta7-3-oxo-C26:1-[acp] | EC 2.3.1.41
19. rxn26635 | cis-delta7-3-oxo-C26:1-[acyl-carrier protein] reductase | NADPH + H+ + a cis-delta7-3-oxo-C26:1-[acp] <=> NADP + a cis-delta7-3-hydroxyC26:1-[acp] | EC 1.1.1.100
20. rxn26653 | cis-delta7-3-hydroxyC26:1-[acyl-carrier protein] dehydratase | a cis-delta7-3-hydroxyC26:1-[acp] <=> H2O + a trans-delta2-cis-delta7-C26:2-[acp] | EC 4.2.1.M1
21. rxn26640 | trans-delta2-cis-delta7-C26:2-[acyl-carrier protein] reductase (NADH, B-specific) | NADH + H+ + a trans-delta2-cis-delta7-C26:2-[acp] <=> NAD + a cis-delta7-C26:1-[acp] | EC 1.3.1.10
22. rxn26591 | cis-delta9-3-oxo-C28:1-[acyl-carrier protein] synthase | Malonyl-acyl-carrierprotein- + a cis-delta7-C26:1-[acp] <=> CO2 + Holo-ACP-Synthases + a cis-delta9-3-oxo-C28:1-[acp] | EC 2.3.1.41
23. rxn26594 | cis-delta9-3-oxo-C28:1-[acyl-carrier protein] reductase | NADPH + H+ + a cis-delta9-3-oxo-C28:1-[acp] <=> NADP + a cis-delta9-3-hydroxyC28:1-[acp] | EC 1.1.1.100
24. rxn26602 | cis-delta9-3-hydroxyC28:1-[acyl-carrier protein] dehydratase | a cis-delta9-3-hydroxyC28:1-[acp] <=> H2O + a trans-delta2-cis-delta9-C28:2-[acp]
25. rxn26606 | trans-delta2-cis-delta9-C28:2-[acyl-carrier protein] reductase (NADH, B-specific) | NADH + H+ + a trans-delta2-cis-delta9-C28:2-[acp] <=> NAD + a cis-delta9-C28:1-[acp] | EC 1.3.1.10
26. rxn26559 | cis-delta11-3-oxo-C30:1-[acyl-carrier protein] synthase | Malonyl-acyl-carrierprotein- + a cis-delta9-C28:1-[acp] <=> CO2 + Holo-ACP-Synthases + a cis-delta11-3-oxo-C30:1-[acp] | EC 2.3.1.41
27. rxn26571 | cis-delta11-3-oxo-C30:1-[acyl-carrier protein] reductase | NADPH + H+ + a cis-delta11-3-oxo-C30:1-[acp] <=> NADP + a cis-delta11-3-hydroxyC30:1-[acp] | EC 1.1.1.100
28. rxn26583 | cis-delta11-3-hydroxyC30:1-[acyl-carrier protein] dehydratase | a cis-delta11-3-hydroxyC30:1-[acp] <=> H2O + a trans-delta2-cis-delta11-C30:2-[acp]
29. rxn26589 | trans-delta2-cis-delta11-C30:2[acyl-carrier protein] reductase (NADH, B-specific) | NADH + H+ + a trans-delta2-cis-delta11-C30:2-[acp] <=> NAD + a cis-delta11-C30:1-[acp] | EC 1.3.1.10
30. rxn26593 | cis-delta13-3-oxo-C32:1-[acyl-carrier protein] synthase | Malonyl-acyl-carrierprotein- + a cis-delta11-C30:1-[acp] <=> CO2 + Holo-ACP-Synthases + a cis-delta13-3-oxo-C32:1-[acp] | EC 2.3.1.41
31. rxn26600 | cis-delta13-3-oxo-C32:1-[acyl-carrier protein] reductase | NADPH + H+ + a cis-delta13-3-oxo-C32:1-[acp] <=> NADP + a cis-delta13-3-hydroxyC32:1-[acp] | EC 1.1.1.100
32. rxn26605 | cis-delta13-3-hydroxyC32:1-[acyl-carrier protein] dehydratase | a cis-delta13-3-hydroxyC32:1-[acp] <=> H2O + a trans-delta2-cis-delta13-C32:2-[acp]
33. rxn26617 | trans-delta2-cis-delta13-C32:2-[acyl-carrier protein] reductase (NADPH, B-specific) | NADH + H+ + a trans-delta2-cis-delta13-C32:2-[acp] <=> NAD + a cis-delta13-C32:1-[acp] | EC 1.3.1.10
34. rxn26625 | cis-delta15-3-oxo-C34:1-[acyl-carrier protein] synthase | Malonyl-acyl-carrierprotein- + a cis-delta13-C32:1-[acp] <=> CO2 + Holo-ACP-Synthases + a cis-delta15-3-oxo-C34:1-[acp] | EC 2.3.1.41
35. rxn26632 | cis-delta15-3-oxo-C34:1-[acyl-carrier protein] reductase | NADPH + H+ + a cis-delta15-3-oxo-C34:1-[acp] <=> NADP + a cis-delta15-3-hydroxyC34:1-[acp] | EC 1.1.1.100
36. rxn26642 | cis-delta15-3-hydroxyC34:1-[acyl-carrier protein] dehydratase | a cis-delta15-3-hydroxyC34:1-[acp] <=> H2O + a trans-delta2-cis-delta15-C34:2-[acp]
37. rxn26645 | trans-delta2-cis-delta15-C34:2-[acyl-carrier protein] reductase (NADPH, B-specific) | NADH + H+ + a trans-delta2-cis-delta15-C34:2-[acp] <=> NAD + a cis-delta15-C34:1-[acp] | EC 1.3.1.10
38. rxn26706 | cis-delta17-3-oxo-C36:1-[acyl-carrier protein] synthase | Malonyl-acyl-carrierprotein- + a cis-delta15-C34:1-[acp] <=> CO2 + Holo-ACP-Synthases + a cis-delta17-3-oxo-C36:1-[acp] | EC 2.3.1.41
39. rxn26711 | cis-delta17-3-oxo-C36:1-[acyl-carrier protein] reductase | NADPH + H+ + a cis-delta17-3-oxo-C36:1-[acp] <=> NADP + a cis-delta17-3-hydroxyC36:1-[acp] | EC 1.1.1.100, 1.1.1.M9
40. rxn26720 | cis-delta17-3-hydroxyC36:1-[acyl-carrier protein] dehydratase | a cis-delta17-3-hydroxyC36:1-[acp] <=> H2O + a trans-delta2-cis-delta17-C36:2-[acp]
41. rxn26724 | trans-delta2-cis-delta17-C36:2-[acyl-carrier protein] reductase | NADH + H+ + a trans-delta2-cis-delta17-C36:2-[acp] <=> NAD + a cis-delta17-C36:1-[acp] | EC 1.3.1.10
42. rxn26532 | cis-delta19-3-oxo-C38:1-[acyl-carrier protein] synthase | Malonyl-acyl-carrierprotein- + a cis-delta17-C36:1-[acp] <=> CO2 + Holo-ACP-Synthases + a cis-delta19-3-oxo-C38:1-[acp] | EC 2.3.1.41
43. rxn26536 | cis-delta19-3-oxo-C38:1-[acyl-carrier protein] reductase | NADPH + H+ + a cis-delta19-3-oxo-C38:1-[acp] <=> NADP + a cis-delta19-3-hydroxyC38:1-[acp] | EC 1.1.1.100
44. rxn26539 | cis-delta19-3-hydroxyC38:1-[acyl-carrier protein] dehydratase | a cis-delta19-3-hydroxyC38:1-[acp] <=> H2O + a trans-delta2-cis-delta19-C38:2-[acp]
45. rxn26541 | trans-delta2-cis-delta19-C38:2-[acyl-carrier protein] reductase | NADH + H+ + a trans-delta2-cis-delta19-C38:2-[acp] <=> NAD + a cis-delta19-C38:1-[acp] | EC 1.3.1.10
46. rxn26556 | cis-delta21-3-oxo-C40:1-[acyl-carrier protein] synthase | Malonyl-acyl-carrierprotein- + a cis-delta19-C38:1-[acp] <=> CO2 + Holo-ACP-Synthases + a cis-delta21-3-oxo-C40:1-[acp] | EC 2.3.1.41
47. rxn26607 | cis-delta21-3-oxo-C40:1-[acyl-carrier protein] reductase | NADPH + H+ + a cis-delta21-3-oxo-C40:1-[acp] <=> NADP + a cis-delta21-3-hydroxyC40:1-[acp] | EC 1.1.1.100
48. rxn26631 | cis-delta21-3-hydroxyC40:1-[acyl-carrier protein] dehydratase | a cis-delta21-3-hydroxyC40:1-[acp] <=> H2O + a trans-delta2-cis-delta21-C40:2-[acp]
49. rxn26675 | trans-delta2-cis-delta21-C40:2-[acyl-carrier protein] reductase | a trans-delta2-cis-delta21-C40:2-[acp] <=> a cis,cis-delta3,21-C40:2-[acp]
50. rxn26698 | cis,cis-delta5,23-3-oxo-C42:2-[acyl-carrier protein] synthase | Malonyl-acyl-carrierprotein- + a cis,cis-delta3,21-C40:2-[acp] <=> CO2 + Holo-ACP-Synthases + a cis,cis-delta5,23-3-oxo-C42:2-[acp] | EC 2.3.1.179
51. rxn26580 | cis,cis-delta5,23-3-oxo-C42:2-[acyl-carrier protein] reductase | NADPH + H+ + a cis,cis-delta5,23-3-oxo-C42:2-[acp] <=> NADP + a cis,cis-delta5,23-3-hydroxyC42:2-[acp] | EC 1.1.1.100
52. rxn26590 | cis,cis-delta5,23-3-hydroxyC42:2-[acyl-carrier protein] dehydratase | a cis,cis-delta5,23-3-hydroxyC42:2-[acp] <=> H2O + a trans-delta2-cis,cis-delta5,23-C42:3-[acp]
53. rxn26595 | trans-delta2-cis,cis-delta5,23-C42:3-[acyl-carrier protein] reductase (NADPH, B-specific) | NADH + H+ + a trans-delta2-cis,cis-delta5,23-C42:3-[acp] <=> NAD + a cis,cis-delta5,23-C42:2-[acp] | EC 1.3.1.10
54. rxn26627 | cis,cis-delta7,25-3-oxo-C44:2-[acyl-carrier protein] synthase | Malonyl-acyl-carrierprotein- + a cis,cis-delta5,23-C42:2-[acp] <=> CO2 + Holo-ACP-Synthases + a cis,cis-delta7,25-3-oxo-C44:2-[acp] | EC 2.3.1.179
55. rxn26643 | cis,cis-delta7,25-3-oxo-C44:2-[acyl-carrier protein] reductase | NADPH + H+ + a cis,cis-delta7,25-3-oxo-C44:2-[acp] <=> NADP + a cis,cis-delta7,25-3-hydroxyC44:2-[acp] | EC 1.1.1.100
56. rxn26655 | 3-cis,cis-delta7,25-3-hydroxyC44:2-[acyl-carrier protein] dehydratase | a cis,cis-delta7,25-3-hydroxyC44:2-[acp] <=> H2O + a trans-delta2-cis,cis-delta7,25-C44:3-[acp]
57. rxn26662 | trans-delta2-cis,cis-delta7,25-C44:3-[acyl-carrier protein] reductase (NADPH, B-specific) | NADH + H+ + a trans-delta2-cis,cis-delta7,25-C44:3-[acp] <=> NAD + a cis,cis-delta7,25-C44:2-[acp] | EC 1.3.1.10
58. rxn26678 | cis,cis-delta9,27-3-oxo-C46:2-[acyl-carrier protein] synthase | Malonyl-acyl-carrierprotein- + a cis,cis-delta7,25-C44:2-[acp] <=> CO2 + Holo-ACP-Synthases + a cis,cis-delta9,27-3-oxo-C46:2-[acp] | EC 2.3.1.179
59. rxn26685 | cis,cis-delta9,27-3-oxo-C46:2-[acyl-carrier protein] reductase | NADPH + H+ + a cis,cis-delta9,27-3-oxo-C46:2-[acp] <=> NADP + a cis,cis-delta9,27-3-hydroxyC46:2-[acp] | EC 1.1.1.100
60. rxn26688 | 3-cis,cis-delta9,27-3-hydroxyC46:2-[acyl-carrier protein] dehydratase | a cis,cis-delta9,27-3-hydroxyC46:2-[acp] <=> H2O + a trans-delta2-cis,cis-delta9,27-C46:3-[acp]
61. rxn26693 | trans-delta2-cis,cis-delta9,27-C46:3-[acyl-carrier protein] reductase (NADPH, B-specific) | NADH + H+ + a trans-delta2-cis,cis-delta9,27-C46:3-[acp] <=> NAD + a cis,cis-delta9,27-C46:2-[acp] | EC 1.3.1.10
62. rxn26704 | cis,cis-delta11,29-3-oxo-C48:2-[acyl-carrier protein] synthase | Malonyl-acyl-carrierprotein- + a cis,cis-delta9,27-C46:2-[acp] <=> CO2 + Holo-ACP-Synthases + a cis,cis-delta11,29-3-oxo-C48:2-[acp] | EC 2.3.1.179
63. rxn26707 | cis,cis-delta11,29-3-oxo-C48:2-[acyl-carrier protein] reductase | NADPH + H+ + a cis,cis-delta11,29-3-oxo-C48:2-[acp] <=> NADP + a cis,cis-delta11,29-3-hydroxyC48:2-[acp] | EC 1.1.1.100
64. rxn26713 | cis,cis-delta11,29-3-hydroxyC48:2-[acyl-carrier protein] dehydratase | a cis,cis-delta11,29-3-hydroxyC48:2-[acp] <=> H2O + a trans-delta2-cis,cis-delta11,29-C48:3-[acp]
65. rxn26721 | trans-delta2-cis,cis-delta11,29-C48:3-[acyl-carrier protein] reductase (NADPH, B-specific) | NADH + H+ + a trans-delta2-cis,cis-delta11,29-C48:3-[acp] <=> NAD + a cis,cis-delta11,29-C48:2-[acp] | EC 1.3.1.10
66. rxn26534 | cis,cis-delta13,31-3-oxo-C50:2-[acyl-carrier protein] synthase | Malonyl-acyl-carrierprotein- + a cis,cis-delta11,29-C48:2-[acp] <=> CO2 + Holo-ACP-Synthases + a cis,cis-delta13,31-3-oxo-C50:2-[acp] | EC 2.3.1.179
67. rxn26535 | cis,cis-delta13,31-3-oxo-C50:2-[acyl-carrier protein] reductase | NADPH + H+ + a cis,cis-delta13,31-3-oxo-C50:2-[acp] <=> NADP + a cis,cis-delta13,31-3-hydroxyC50:2-[acp] | EC 1.1.1.100
68. rxn26538 | cis,cis-delta13,31-3-hydroxyC50:2-[acyl-carrier protein] dehydratase | a cis,cis-delta13,31-3-hydroxyC50:2-[acp] <=> H2O + a trans-delta2-cis,cis-delta13,31-C50:3-[acp]
69. rxn26540 | trans-delta2-cis,cis-delta13,31-C50:3-[acyl-carrier protein] reductase (NADPH, B-specific) | NADH + H+ + a trans-delta2-cis,cis-delta13,31-C50:3-[acp] <=> NAD + a cis,cis-delta13,31-C50:2-[acp] | EC 1.3.1.10, 1.3.1.al
70. rxn26551 | cis,cis-delta15,33-3-oxo-C52:2-[acyl-carrier protein] synthase | Malonyl-acyl-carrierprotein- + a cis,cis-delta13,31-C50:2-[acp] <=> CO2 + Holo-ACP-Synthases + a cis,cis-delta15,33-3-oxo-C52:2-[acp] | EC 2.3.1.179
71. rxn26552 | cis,cis-delta15,33-3-oxo-C52:2-[acyl-carrier protein] reductase | NADPH + H+ + a cis,cis-delta15,33-3-oxo-C52:2-[acp] <=> NADP + a cis,cis-delta15,33-3-hydroxyC52:2-[acp] | EC 1.1.1.100
72. rxn26554 | cis,cis-delta15,33-3-hydroxyC52:2-[acyl-carrier protein] dehydratase | a cis,cis-delta15,33-3-hydroxyC52:2-[acp] <=> H2O + a trans-delta2-cis,cis-delta15,33-C52:3-[acp]
73. rxn26557 | trans-delta2-cis,cis-delta15,33-C52:3-[acyl-carrier protein] reductase (NADPH, B-specific) | NADH + H+ + a trans-delta2-cis,cis-delta15,33-C52:3-[acp] <=> NAD + a cis,cis-delta15,33-C52:2-[acp] | EC 1.3.1.10
74. rxn26722 | cis,cis-delta17,35-3-oxo-C54:2-[acyl-carrier protein] synthase | Malonyl-acyl-carrierprotein- + a cis,cis-delta15,33-C52:2-[acp] <=> CO2 + Holo-ACP-Synthases + a cis,cis-delta17,35-3-oxo-C54:2-[acp] | EC 2.3.1.179
75. rxn26581 | cis,cis-delta17,35-3-oxo-C54:2-[acyl-carrier protein] reductase | NADPH + H+ + a cis,cis-delta17,35-3-oxo-C54:2-[acp] <=> NADP + a cis,cis-delta17,35-3-hydroxyC54:2-[acp] | EC 1.1.1.100
76. rxn26592 | cis,cis-delta17,35-3-hydroxyC54:2-[acyl-carrier protein] dehydratase | a cis,cis-delta17,35-3-hydroxyC54:2-[acp] <=> H2O + a trans-delta2-cis,cis-delta17,35-C54:3-[acp]
77. rxn26604 | trans-delta2-cis,cis-delta17,35-C54:3-[acyl-carrier protein] reductase (NADPH, B-specific) | NADH + H+ + a trans-delta2-cis,cis-delta17,35-C54:3-[acp] <=> NAD + a cis,cis-delta17,35-C54:2-[acp] | EC 1.3.1.10
78. rxn26641 | cis,cis-delta19,37-3-oxo-C56:2-[acyl-carrier protein] synthase | Malonyl-acyl-carrierprotein- + a cis,cis-delta17,35-C54:2-[acp] <=> CO2 + Holo-ACP-Synthases + a cis,cis-delta19,37-3-oxo-C56:2-[acp] | EC 2.3.1.179
79. rxn26648 | cis,cis-delta19,37-3-oxo-C56:2-[acyl-carrier protein] reductase | NADPH + H+ + a cis,cis-delta19,37-3-oxo-C56:2-[acp] <=> NADP + a cis,cis-delta19,37-3-hydroxy-C56:2-[acp] | EC 1.1.1.100
80. rxn26657 | 3-cis,cis-delta19,37-3-hydroxyC56:2-[acyl-carrier protein] dehydratase | a cis,cis-delta19,37-3-hydroxy-C56:2-[acp] <=> H2O + a trans-delta2-cis,cis-delta19,37-C56:3-[acp]
81. rxn26664 | trans-delta2-cis,cis-delta19,37-C56:3-[acyl-carrier protein] reductase (NADPH, B-specific) | NADH + H+ + a trans-delta2-cis,cis-delta19,37-C56:3-[acp] <=> NAD + a cis,cis-delta19-37-C56:2-[acp] | EC 1.3.1.10
82. rxn26597 | cis,cis-delta19-37-C56:2-[acp] reductase | a cis,cis-delta19-37-C56:2-[acp] <=> a cis-delta19-37-hydroxy-38-methyl-C57:1-[acp] | EC 2.1.1.-
83. rxn26598 | cis-delta19-37-hydroxy-38-methyl-C57:1-[acp] reductase | a cis-delta19-37-hydroxy-38-methyl-C57:1-[acp] <=> a cis-methoxy-C59-meroacyl-[acp] | EC 2.1.1.-
84. rxn26649 | cis-methoxy-C59-meroacyl-[acp] synthetase | ATP + a cis-methoxy-C59-meroacyl-[acp] <=> ADP + Phosphate + ACP + CPD1G-204 | EC 2.3.1.86
85. rxn26725 | cis-methoxy-meroacyl-AMP transferase | H+ + CPD1G-204 + 2-carboxyl-cerotoyl-CoA <=> CoA + AMP + 2-carboxyl-cerotoyl-pks13 + cis-methoxy-meroacyl-pks13 | EC 2.1.1.-
86. rxn20830 | RXN-10059.c | H+ + Malonyl-CoA + Lignoceroyl-ACPs <=> CoA + CO2 + 3-oxo-cerotoyl-ACPs | EC 2.3.1.-
87. rxn20831 | RXN-10060.c | NADPH + H+ + 3-oxo-cerotoyl-ACPs <=> NADP + R-3-hydroxycerotoyl-ACPs | EC 2.3.1.-
88. rxn20832 | 3-hydroxycerotyl-[acp] dehydrase | R-3-hydroxycerotoyl-ACPs <=> H2O + Trans-D2-hexacos-2-enoyl-ACPs | EC 2.3.1.-
89. rxn20833 | trans-hexacos-2-enoyl-[acp] reductase | NADH + H+ + Trans-D2-hexacos-2-enoyl-ACPs <=> NAD + Cerotoyl-ACPs | EC 2.3.1.-
90. rxn26676 | cerotoyl-[acyl-carrier protein] reductase | CoA + Cerotoyl-ACPs <=> ACP + cerotoyl-CoA | EC 2.3.1.-
91. rxn48332 | unnamed reaction | ATP + H2CO3 + cerotoyl-CoA <=> ADP + Phosphate + H+ + 2-carboxyl-cerotoyl-CoA | dG'0 -2.5 +/- 0.4 kcal/mol (eQuilibrator)
92. rxn26579 | alpha-meroacyl-AMP transferase | H+ + CPD1G-124 + 2-carboxyl-cerotoyl-CoA <=> CoA + AMP + 2-carboxyl-cerotoyl-pks13 + alpha-meroacyl-pks13 | EC 2.1.1.-
93. rxn26533 | 3-cis,cis-delta19,31-3-hydroxyC50:2-[acyl-carrier protein] dehydratase | a cis,cis-delta19,31-3-hydroxyC50:2-[acp] <=> H2O + a trans-delta2-cis,cis-delta19,31-C50:3-[acp]
94. rxn26537 | trans-delta2-cis,cis-delta19,31-C50:3-[acyl-carrier protein] reductase (NADPH, B-specific) | NADH + H+ + a trans-delta2-cis,cis-delta19,31-C50:3-[acp] <=> NAD + a cis,cis-delta19,31-C50:2-[acp] | EC 1.3.1.10
95. rxn26659 | cis,cis-delta19,31-C50:2-[acp] reductase | a cis,cis-delta19,31-C50:2-[acp] <=> a C52-alpha-meroacyl-[acp] | EC 2.1.1.-
96. rxn26646 | C52-alpha-meroacyl-[acp] synthetase | ATP + a C52-alpha-meroacyl-[acp] <=> ADP + Phosphate + ACP + CPD1G-124 | EC 2.3.1.86
97. rxn46645 | alpha-meroacyl-AMP transferase | H+ + RH + CPD1G-124 + 2-carboxyl-cerotoyl-CoA <=> CoA + CO2 + AMP + 3-oxo-C78-alpha-mycolate-pks13
98. rxn26565 | 3-oxo-C78-alpha-mycolate-reductase | 2 H+ + 3-oxo-C78-alpha-mycolate-pks13 <=> C78-alpha-mycolate-pks13 | EC 1.-.-.-
99. rxn26608 | C78-alpha-mycolate-O-mycolyltransferase | C78-alpha-mycolate-pks13 + D-mannopyranosyl-1-phosphoheptaprenol <=> 6-O-mycolyl-beta-D-mannopyranosyl-1-phosphoheptaprenol + Polyketide-ACP-Proteins
100. rxn26699 | 6-O-mycolyl-trehalose O-mycolyltransferase | Trehalose 6-phosphate + 6-O-mycolyl-beta-D-mannopyranosyl-1-phosphoheptaprenol <=> D-mannopyranosyl-1-phosphoheptaprenol + 6-O-mycolyl-trehalose-6-phosphate
101. rxn26560 | 6-O-mycolyl-trehalose-6-phosphatase | H2O + 6-O-mycolyl-trehalose-6-phosphate => Phosphate + CPD1G-1344 | EC 3.1.3.12; dG'0 -3.3 +/- 1.5 kcal/mol (dGPredictor)
102. rxn26558 | trehalose-mono-mycolate transport | H2O [inside] + ATP [inside] + CPD1G-1344 [inside] => ADP [inside] + Phosphate [inside] + H+ [inside] + CPD1G-1344 [outside] | EC 3.6.3.-; dG'0 -6.3 +/- 0.1 kcal/mol (eQuilibrator)
103. rxn26572 | trehalose-mono-mycolate O-mycolyltransferase | Mycobacterial-Arabinogalactans + CPD1G-1344 <=> TRHL + MAPc | EC 2.3.1.-
104. rxn26553 | cis,cis-delta11,23-3-hydroxyC42:2-[acyl-carrier protein] dehydratase | a cis,cis-delta11,23-3-hydroxyC42:2-[acp] <=> H2O + a trans-delta2-cis,cis-delta11,23-C42:3-[acp]
105. rxn26585 | trans-delta2-cis,cis-delta11,23-C42:3-[acyl-carrier protein] reductase (NADPH, B-specific) | NADH + H+ + a trans-delta2-cis,cis-delta11,23-C42:3-[acp] <=> NAD + a cis,cis-delta11,23-C42:2-[acp] | EC 1.3.1.10
106. rxn26622 | cis,cis-delta13,25-3-oxo-C44:2-[acyl-carrier protein] synthase | Malonyl-acyl-carrierprotein- + a cis,cis-delta11,23-C42:2-[acp] <=> CO2 + Holo-ACP-Synthases + a cis,cis-delta13,25-3-oxo-C44:2-[acp] | EC 2.3.1.179
107. rxn26588 | cis,cis-delta13,25-3-oxo-C44:2-[acyl-carrier protein] reductase | NADPH + H+ + a cis,cis-delta13,25-3-oxo-C44:2-[acp] <=> NADP + a cis,cis-delta13,25-3-hydroxyC44:2-[acp] | EC 1.1.1.100
108. rxn26613 | 3-cis,cis-delta13,25-3-hydroxyC44:2-[acyl-carrier protein] dehydratase | a cis,cis-delta13,25-3-hydroxyC44:2-[acp] <=> H2O + a trans-delta2-cis,cis-delta13,25-C44:3-[acp]
109. rxn26628 | trans-delta2-cis,cis-delta13,25-C44:3-[acyl-carrier protein] reductase (NADPH, B-specific) | NADH + H+ + a trans-delta2-cis,cis-delta13,25-C44:3-[acp] <=> NAD + a cis,cis-delta13,25-C44:2-[acp] | EC 1.3.1.10
110. rxn26654 | cis,cis-delta15,27-3-oxo-C46:2-[acyl-carrier protein] synthase | Malonyl-acyl-carrierprotein- + a cis,cis-delta13,25-C44:2-[acp] <=> CO2 + Holo-ACP-Synthases + a cis,cis-delta15,27-3-oxo-C46:2-[acp] | EC 2.3.1.179
111. rxn26668 | cis,cis-delta15,27-3-oxo-C46:2-[acyl-carrier protein] reductase | NADPH + H+ + a cis,cis-delta15,27-3-oxo-C46:2-[acp] <=> NADP + a cis,cis-delta15,27-3-hydroxyC46:2-[acp] | EC 1.1.1.100
112. rxn26677 | 3-cis,cis-delta15,27-3-hydroxyC46:2-[acyl-carrier protein] dehydratase | a cis,cis-delta15,27-3-hydroxyC46:2-[acp] <=> H2O + a trans-delta2-cis,cis-delta15,27-C46:3-[acp]
113. rxn26684 | trans-delta2-cis,cis-delta15,27-C46:3-[acyl-carrier protein] reductase (NADPH, B-specific) | NADH + H+ + a trans-delta2-cis,cis-delta15,27-C46:3-[acp] <=> NAD + a cis,cis-delta15,27-C46:2-[acp] | EC 1.3.1.10
114. rxn26690 | cis,cis-delta17,29-3-oxo-C48:2-[acyl-carrier protein] synthase | Malonyl-acyl-carrierprotein- + a cis,cis-delta15,27-C46:2-[acp] <=> CO2 + Holo-ACP-Synthases + a cis,cis-delta17,29-3-oxo-C48:2-[acp] | EC 2.3.1.179
115. rxn26695 | cis,cis-delta17,29-3-oxo-C48:2-[acyl-carrier protein] reductase | NADPH + H+ + a cis,cis-delta17,29-3-oxo-C48:2-[acp] <=> NADP + a cis,cis-delta17,29-3-hydroxyC48:2-[acp] | EC 1.1.1.100
116. rxn26697 | 3-cis,cis-delta17,29-3-hydroxyC48:2-[acyl-carrier protein] dehydratase | a cis,cis-delta17,29-3-hydroxyC48:2-[acp] <=> H2O + a trans-delta2-cis,cis-delta17,29-C48:3-[acp] | EC 4.2.1.M2
117. rxn26705 | trans-delta2-cis,cis-delta17,29-C48:3-[acyl-carrier protein] reductase (NADPH, B-specific) | NADH + H+ + a trans-delta2-cis,cis-delta17,29-C48:3-[acp] <=> NAD + a cis,cis-delta17,29-C48:2-[acp] | EC 1.3.1.10
118. rxn26712 | cis,cis-delta19,31-3-oxo-C50:2-[acyl-carrier protein] synthase | Malonyl-acyl-carrierprotein- + a cis,cis-delta17,29-C48:2-[acp] <=> CO2 + Holo-ACP-Synthases + a cis,cis-delta19,31-3-oxo-C50:2-[acp] | EC 2.3.1.179
119. rxn26723 | cis,cis-delta19,31-3-oxo-C50:2-[acyl-carrier protein] reductase | NADPH + H+ + a cis,cis-delta19,31-3-oxo-C50:2-[acp] <=> NADP + a cis,cis-delta19,31-3-hydroxyC50:2-[acp] | EC 1.1.1.100
120. rxn26561 | 6-O-cis-methoxy-mycolyl-trehalose-6-phosphatase | H2O + 6-O-cis-methoxy-mycolyl-trehalose-6-phosphate => Phosphate + trehalose-cis-methoxy-mono-mycolate | EC 3.1.3.12; dG'0 -3.3 +/- 1.5 kcal/mol (dGPredictor)